# 1-O-alkylglycero-3-phosphate

SwissLipids class SLM:000001141.
Abbreviation: LPA(O-)
Synonyms: Lysophosphatidate (O-)
Parent class: Monoalkylglycero-3-phosphate
Formula: C3H6O6PR
SMILES: OC(CO[*])COP([O-])([O-])=O
ChEBI: CHEBI:78168
Subclasses: 1-O-alkyl-sn-glycero-3-phosphate
Lipid structures in the class: 16